Relations of Homo sapiens CHD4 in PhosphoSitePlus, through Pathway Commons

CHD4 has its phosphorylation controlled by ATM [PMID 17525332, 21219611, 21406692, 21712546, 21983960, 23312004 and 5 more]; CSNK2A1 [PMID 17081983, 18452278, 18669648, 19276368, 20068231, 20071362 and 18 more].